H3R-mediated intracellular signaling pathway and its regulation
Histamine H3 Receptor Isoforms: Insights from Alternative Splicing to Functional Complexity. Meichun Gao, et al. Biomolecules. 2024 Jul;14(7). PMC11274711, F3

H3R-mediated intracellular signaling pathway and its regulation. H3R activation triggers signaling cascades via Gαi/o or Gβγ subunits of heterotrimeric Gi/o protein to mediate intracellular response. Recruitment of β-arrestin1/2 to the GRK-phosphorylated H3R prevents further G protein coupling and directs the receptor towards internalization to prevent overstimulation

Possible Homo sapiens genes, matched automatically to the figure's text: MAPK1, MAPK3, MAPK11, MAPK12, MAPK13, MAPK14, MAPK8, MAPK9, MAPK10, HRH2, GRK1, GRK4, GRK5, GRK6, GRK7, GRK2, GRK3, HSPG2, PLCE1, PLCZ1, PLCB1, PLCB2, PLCB3, PLCB4, PLCD1, PLCD3, PLCD4, PLCG1, PLCG2, PLA2G1B, PLA2G2A, PLA2G6, PLA2G3, PLA2G5, PLA2G7, PLA2G10, PLA2G12A, PLA2G12B, PLA2G2C, PLA2G2D, PLA2G2E, PLA2G2F, PLA2G4A, PLA2G4C, PLA2G4D, ADCY1, ADCY2, ADCY3, ADCY4, ADCY5, ADCY6, ADCY7, ADCY8, ADCY9, ADCY10, ATP8A2, AKT1, AKT2, AKT3, IKBKG, PRKAR1A, PRKAR1B, PRKAR2A, PRKAR2B, PRKACA, PRKACB, PRKACG, GSK3A, GSK3B, CREB1, CREB3, CREB5, CREB3L1, CREB3L2, CREB3L3, CREB3L4, CREM, ATF1, ATF2, CAMP
